MNXR205161: reaction in the MetaNetX namespace

Reaction: Fatty-Acid-Ld-Pc-Pool (MNXM1563675) + glycerol (MNXM89612) = 1-Acylglycerol-Ld-Pc-Pool (MNXM1563681) + H2O (WATER)
Not balanced or not checked.

The same reaction in each source database:
- VMH HMR_0680: Water + 1-Acylglycerol-Ld-Pc-Pool => Glycerol + Fatty-Acid-Ld-Pc-Pool
